# Transport of calcium
KEGG network element N00970, Homo sapiens
Type: Reference

Definition:
Glutamate -> NMDAR -> Ca2+

Steps:
1) Glutamate (L-Glutamate) activates NMDAR (GRIN1+(GRIN2A, GRIN2B, GRIN2C, GRIN2D, GRIN3A, GRIN3B)).
2) NMDAR leads to Ca2+ (Calcium cation).

Metabolites:
L-Glutamate (C00025)
Calcium cation (C00076)

Genes:
GRIN1; glutamate ionotropic receptor NMDA type subunit 1 (GeneID 2902)
GRIN2A; glutamate ionotropic receptor NMDA type subunit 2A (GeneID 2903)
GRIN2B; glutamate ionotropic receptor NMDA type subunit 2B (GeneID 2904)
GRIN2C; glutamate ionotropic receptor NMDA type subunit 2C (GeneID 2905)
GRIN2D; glutamate ionotropic receptor NMDA type subunit 2D (GeneID 2906)
GRIN3A; glutamate ionotropic receptor NMDA type subunit 3A (GeneID 116443)
GRIN3B; glutamate ionotropic receptor NMDA type subunit 3B (GeneID 116444)

Network maps:
Neuroactive ligand signaling (nt06544)
Alzheimer disease (nt06460)
Huntington disease (nt06461)
Spinocerebellar ataxia (nt06462)
Prion disease (nt06465)
Pathways of neurodegeneration (nt06466)

Pathways:
Glutamatergic synapse (hsa04724)
Neuroactive ligand signaling (hsa04082)

References:
Sheng M and Kim MJ. Postsynaptic signaling and plasticity mechanisms. Science 298:776-80 (2002) doi:10.1126/science.1075333
Blanke ML and VanDongen AMJ. Activation Mechanisms of the NMDA Receptor Biology of the NMDA Receptor (2009)
